Candidate Homo sapiens genes, from OCR of the figure and alias matching: H1-3, CYP2C9, IMPACT, H1-4, H1-5, H1-7, H1-6, H1-2

Caption: Comprehensive analysis of metabolomics and network pharmacology. (A) “Potential metabolite–reaction–enzyme–gene” interaction network. Red hexagons represent metabolites, gray diamonds represent reactions, green rectangles represent enzymes, purple circles represent genes, and blue circles represent core genes. (B) Enrichment analysis of metabolite–target network. The larger the circle, the higher the impact value of the metabolite in the pathway. The color indicates the significance level (p-value) of the metabolite, with darker colors representing smaller p-values. (C) “Compound–target–metabolites–AA metabolic pathway” network. The size of the circle is usually related to the Pathway Impact Value of the metabolite
Paper: Integrating Metabolomics and Network Analyses to Explore Mechanisms of Geum japonicum var. chinense Against Pulmonary Fibrosis: Involvement of Arachidonic Acid Metabolic Pathway. Junyan Ran, et al. Int J Mol Sci. 2025 Feb;26(4). PMC11855089, F8
Pathway figure: Comprehensive analysis of metabolomics and network pharmacology
